Category: Actin filaments;Nucleoplasm
Organism: Homo sapiens
Source: HPA subcellular, additional location

Members (7):
CDC42EP1, DDIT4L, EPHA3, MARCKSL1, NTN1, RNF25, UQCC1